# ATP:1D-myo-inositol 1,3,4,5,6-pentakisphosphate 2-phosphotransferase
KEGG reaction R05202

Equation
Phytic acid + ADP <=> 1D-myo-Inositol 1,3,4,5,6-pentakisphosphate + ATP

Compounds
  ATP (C00002, C10H16N5O13P3)
  ADP (C00008, C10H15N5O10P2)
  Phytic acid (C01204, C6H18O24P6)
  1D-myo-Inositol 1,3,4,5,6-pentakisphosphate (C01284, C6H17O21P5)

Substrate-product pairs
  ATP / ADP (RC00002)
  Phytic acid / 1D-myo-Inositol 1,3,4,5,6-pentakisphosphate (RC00078)

Pathways
  Inositol phosphate metabolism (map00562)
  Metabolic pathways (map01100)

Modules
  Inositol phosphate metabolism, Ins(1,3,4)P3 => phytate (M00132)

Enzymes
  inositol-pentakisphosphate 2-kinase (EC 2.7.1.158)

Orthologs
  inositol-pentakisphosphate 2-kinase (IPPK, K10572): human IPPK; Arabidopsis AT1G22100, AT1G58643, AT1G58936, AT1G59312, IPK1
  inositol-pentakisphosphate 2-kinase (IPK1, K19786): budding yeast IPK1

Cross-references
  RHEA: 20316
